A drug

Properties
- Formula: C10H14N5O8P. 2H2O. HBr
- Exact mass: 479.0053
- Mol weight: 480.16

Efficacy
- Cofactor replacement

Diseases
- Molybdenum cofactor deficiency type A

Targets
- MOCS1* [HSA_VAR:4337v1]

Pathways of the targets
- Folate biosynthesis (hsa00790)

Networks
- Molybdenum cofactor biosynthesis (nt06025)

The drug described above: Fosdenopterin hydrobromide (USAN)
KEGG drug D11780
Also called: Fosdenopterin hydrobromide dihydrate; Nulibry (TN)

Classification
- Anatomical Therapeutic Chemical (ATC) classification > A ALIMENTARY TRACT AND METABOLISM > A16 OTHER ALIMENTARY TRACT AND METABOLISM PRODUCTS > A16A OTHER ALIMENTARY TRACT AND METABOLISM PRODUCTS > A16AX Various alimentary tract and metabolism products > A16AX19 Fosdenopterin
- USP drug classification > Genetic, Enzyme, or Protein Disorder: Replacement, Modifiers, Treatment > Fosdenopterin
- Target-based classification of drugs > Enzymes > Lyases (EC4) > Moco biosynthesis enzyme > MOCS1* [HSA_VAR:4337v1]
- New drug approvals in the USA [br08319.html] > New molecular entities and new therapeutic biological products
- New drug approvals in Europe [br08329.html] > European public assessment reports (EPAR) authorised medicine
- New drug approvals in the USA, Europe and Japan [br08328.html] > Approval dates by FDA, EMA and PMDA
- Pharmacogenomic biomarkers [br08341.html] > Germline mutations in genetic disorder treatments

Comment
- Cofactor replacement therapy
- Treatment of molybdenum cofactor deficiency, type A
- ATC code: A16AX19
- Chemical structure group: DG03102
- Product (DG03102): D11780<US>

Cross-references
- CAS: 2301083-34-9
- PubChem: 405226646
